Air Pollutants (part 42 of 72)
Homo sapiens, Comparative Toxicogenomics Database, MeSH D000393

- [Air Pollutants results in increased abundance of Particulate Matter] which results in increased expression of NUMA1 mRNA (PMID 37586242)
- [Air Pollutants results in increased abundance of [Acrolein co-treated with methacrylaldehyde co-treated with alpha-pinene co-treated with Ozone]] which results in decreased expression of and results in increased oxidation of NUMB mRNA (PMID 32699268)
- [Air Pollutants results in increased abundance of Particulate Matter] which results in decreased expression of NUP107 mRNA (PMID 37586242)
- [Air Pollutants results in increased abundance of Ozone] which affects the expression of NUP133 mRNA (PMID 35430440)
- [Air Pollutants results in increased abundance of [Acrolein co-treated with methacrylaldehyde co-treated with alpha-pinene co-treated with Ozone]] which results in increased oxidation of NUP160 mRNA (PMID 32699268)
- [Air Pollutants results in increased abundance of Ozone] which affects the expression of NUP160 mRNA (PMID 35430440)
- [Air Pollutants results in increased abundance of Ozone] which affects the expression of NUP188 mRNA (PMID 35430440)
- [Air Pollutants results in increased abundance of Particulate Matter] which results in increased expression of NUP210 mRNA (PMID 37586242)
- [Air Pollutants results in increased abundance of [Acrolein co-treated with methacrylaldehyde co-treated with alpha-pinene co-treated with Ozone]] which results in increased expression of NUP214 mRNA (PMID 32699268)
- [Air Pollutants results in increased abundance of Particulate Matter] which results in decreased expression of NUP35 mRNA (PMID 37586242)
- [Air Pollutants results in increased abundance of Particulate Matter] which results in decreased expression of NUP37 mRNA (PMID 37586242)
- [Air Pollutants results in increased abundance of Particulate Matter] which results in increased expression of NUP37 mRNA (PMID 34015297)
- [Air Pollutants results in increased abundance of Ozone] which affects the expression of NUP43 mRNA (PMID 35430440)
- [Air Pollutants results in increased abundance of [Acrolein co-treated with methacrylaldehyde co-treated with alpha-pinene co-treated with Ozone]] which results in increased oxidation of NUP50 mRNA (PMID 32699268)
- [Air Pollutants results in increased abundance of Particulate Matter] which results in increased expression of NUP50-DT mRNA (PMID 38156290)
- [Air Pollutants results in increased abundance of [Acrolein co-treated with methacrylaldehyde co-treated with alpha-pinene co-treated with Ozone]] which results in increased expression of and results in increased oxidation of NUP85 mRNA (PMID 32699268)
- [Air Pollutants results in increased abundance of [Acrolein co-treated with methacrylaldehyde co-treated with alpha-pinene co-treated with Ozone]] which results in increased oxidation of NUP93 mRNA (PMID 32699268)
- [Air Pollutants results in increased abundance of Particulate Matter] which results in increased expression of NUPR1 mRNA (PMID 38156290)
- [Air Pollutants results in increased abundance of [Acrolein co-treated with methacrylaldehyde co-treated with alpha-pinene co-treated with Ozone]] which results in increased expression of and results in increased oxidation of NUSAP1 mRNA (PMID 32699268)
- [Air Pollutants results in increased abundance of Particulate Matter] which results in decreased expression of NUSAP1 mRNA (PMID 37586242)
- [Air Pollutants results in increased abundance of Particulate Matter] which results in increased expression of NUTM2A-AS1 mRNA (PMID 37586242)
- [Air Pollutants results in increased abundance of Particulate Matter] which results in increased expression of NUTM2F mRNA (PMID 37586242)
- [Air Pollutants results in increased abundance of Nitrogen Dioxide] which affects the methylation of NWD1 gene (PMID 38723642)
- [Air Pollutants results in increased abundance of Particulate Matter] which affects the methylation of NWD1 gene (PMID 38723642)
- [Smoke results in increased abundance of Air Pollutants] which results in increased expression of NWD1 mRNA (PMID 38245732)
- [Air Pollutants results in increased abundance of [Acrolein co-treated with methacrylaldehyde co-treated with alpha-pinene co-treated with Ozone]] which results in decreased expression of NXF1 mRNA (PMID 32699268)
- [Air Pollutants results in increased abundance of Ozone] which affects the expression of NXF1 mRNA (PMID 35430440)
- [Air Pollutants results in increased abundance of [Acrolein co-treated with methacrylaldehyde co-treated with alpha-pinene co-treated with Ozone]] which results in increased oxidation of NXPE3 mRNA (PMID 32699268)
- [Smoke results in increased abundance of Air Pollutants] which results in decreased expression of NXPE3 mRNA (PMID 38245732)
- [Air Pollutants results in increased abundance of Particulate Matter] which results in decreased expression of NXPH4 mRNA (PMID 38200189)
- [Air Pollutants results in increased abundance of Particulate Matter] which results in increased expression of NXPH4 mRNA (PMID 37586242)
- [Air Pollutants results in increased abundance of Particulate Matter analog] which results in decreased expression of NYNRIN mRNA (PMID 38156290)
- [Air Pollutants results in increased abundance of Particulate Matter] which results in decreased expression of NYNRIN mRNA (PMID 38156290)
- [Air Pollutants results in increased abundance of Ozone] which affects the expression of OARD1 mRNA (PMID 35430440)
- [Smoke results in increased abundance of Air Pollutants] which results in decreased expression of OARD1 mRNA (PMID 38245732)
- [Air Pollutants results in increased abundance of Particulate Matter analog] which results in decreased expression of OAS1 mRNA (PMID 38156290)
- [Air Pollutants results in increased abundance of Particulate Matter] which results in decreased expression of OAS1 mRNA (PMID 38156290)
- [Air Pollutants results in increased abundance of Particulate Matter analog] which results in decreased expression of OAS2 mRNA (PMID 38156290)
- [Air Pollutants results in increased abundance of Particulate Matter] which results in decreased expression of OAS2 mRNA (PMID 38156290)
- [[Coal results in increased abundance of Smoke] which results in increased abundance of Air Pollutants] which results in decreased expression of OAS2 mRNA (PMID 26468118)
- [Air Pollutants results in increased abundance of Particulate Matter] which results in decreased expression of OAT mRNA (PMID 37586242)
- [Smoke results in increased abundance of Air Pollutants] which results in increased expression of OAT mRNA (PMID 38245732)
- [Air Pollutants results in increased abundance of Particulate Matter] which results in decreased expression of OAZ1 mRNA (PMID 37586242)
- [Air Pollutants results in increased abundance of Particulate Matter analog] which results in decreased expression of OBSL1 mRNA (PMID 38156290)
- [Air Pollutants results in increased abundance of Particulate Matter] which results in decreased expression of OBSL1 mRNA (PMID 38156290)
- [Air Pollutants results in increased abundance of Particulate Matter analog] which results in decreased expression of OCEL1 mRNA (PMID 38156290)
- [Air Pollutants results in increased abundance of Particulate Matter] which results in decreased expression of OCEL1 mRNA (PMID 38156290)
- [Smoke results in increased abundance of Air Pollutants] which results in increased expression of OCEL1 mRNA (PMID 38245732)
- [Air Pollutants results in increased abundance of [Acrolein co-treated with methacrylaldehyde co-treated with alpha-pinene co-treated with Ozone]] which results in increased expression of OCIAD1 mRNA (PMID 32699268)
- [Air Pollutants results in increased abundance of [Acrolein co-treated with methacrylaldehyde co-treated with alpha-pinene co-treated with Ozone]] which results in increased expression of OCIAD2 mRNA (PMID 32699268)
- [Air Pollutants results in increased abundance of Particulate Matter] which results in decreased expression of OCIAD2 mRNA (PMID 37586242)
- [Air Pollutants results in increased abundance of Particulate Matter] which results in increased expression of ODAD1 mRNA (PMID 37586242)
- [Smoke results in increased abundance of Air Pollutants] which results in increased expression of ODAD1 mRNA (PMID 38245732)
- [Smoke results in increased abundance of Air Pollutants] which results in increased expression of ODAD2 mRNA (PMID 38245732)
- [Smoke results in increased abundance of Air Pollutants] which results in increased expression of ODAD3 mRNA (PMID 38245732)
- [Smoke results in increased abundance of Air Pollutants] which results in increased expression of ODAD4 mRNA (PMID 38245732)
- [Air Pollutants results in increased abundance of Particulate Matter analog] which results in increased expression of ODC1 mRNA (PMID 38156290)
- [Air Pollutants results in increased abundance of Particulate Matter] which results in increased expression of ODC1 mRNA (PMID 38156290)
- [Air Pollutants results in increased abundance of [Acrolein co-treated with methacrylaldehyde co-treated with alpha-pinene co-treated with Ozone]] which results in decreased expression of and results in increased oxidation of ODF2 mRNA (PMID 32699268)
- [Air Pollutants results in increased abundance of Ozone] which affects the expression of ODF3B mRNA (PMID 35430440)
- [Air Pollutants results in increased abundance of Particulate Matter] which results in increased expression of ODF3B mRNA (PMID 37586242)
- [Air Pollutants results in increased abundance of [Acrolein co-treated with methacrylaldehyde co-treated with alpha-pinene co-treated with Ozone]] which results in increased oxidation of ODR4 mRNA (PMID 32699268)
- [Air Pollutants results in increased abundance of Particulate Matter] which results in increased expression of ODR4 mRNA (PMID 38156290)
- [[Coal results in increased abundance of Smoke] which results in increased abundance of Air Pollutants] which results in decreased expression of OGFOD1 mRNA (PMID 26468118)
- [Air Pollutants results in increased abundance of Particulate Matter] which results in decreased expression of OGFOD2 mRNA (PMID 38156290)
- [Air Pollutants results in increased abundance of [Acrolein co-treated with methacrylaldehyde co-treated with alpha-pinene co-treated with Ozone]] which results in decreased expression of OGFR mRNA (PMID 32699268)
- [Air Pollutants results in increased abundance of Ozone] which affects the expression of OGFR mRNA (PMID 35430440)
- [Air Pollutants results in increased abundance of Particulate Matter] which results in decreased expression of OGFR mRNA (PMID 38156290)
- [Air Pollutants results in increased abundance of [Acrolein co-treated with methacrylaldehyde co-treated with alpha-pinene co-treated with Ozone]] which results in decreased expression of OGFRL1 mRNA (PMID 32699268)
- [Air Pollutants results in increased abundance of Particulate Matter] which results in decreased expression of OGFRL1 mRNA (PMID 37586242)
- [Air Pollutants results in increased abundance of [Acrolein co-treated with methacrylaldehyde co-treated with alpha-pinene co-treated with Ozone]] which results in increased expression of OGG1 mRNA (PMID 32699268)
- [Air Pollutants results in increased abundance of Ozone] which affects the expression of OGG1 mRNA (PMID 35430440)
- [Air Pollutants results in increased abundance of Particulate Matter] which results in increased methylation of OGG1 promoter (PMID 29615218)
- OGG1 gene SNP affects the susceptibility to Air Pollutants (PMID 23951099)
- [Air Pollutants results in increased abundance of Particulate Matter] which results in decreased expression of OIP5 mRNA (PMID 37586242)
- [Air Pollutants results in increased abundance of Particulate Matter] which results in decreased expression of OIP5-AS1 mRNA (PMID 37586242)
- [Smoke results in increased abundance of Air Pollutants] which results in decreased expression of OIP5-AS1 mRNA (PMID 38245732)
- [Air Pollutants results in increased abundance of Ozone] which affects the expression of OLA1 mRNA (PMID 35430440)
- [Smoke results in increased abundance of Air Pollutants] which results in decreased expression of OLA1 mRNA (PMID 38245732)
- [Air Pollutants results in increased abundance of Particulate Matter] which results in decreased expression of OLAH mRNA (PMID 38156290)
- [Air Pollutants results in increased abundance of Particulate Matter] which results in decreased expression of OLFML1 mRNA (PMID 37586242)
- [Air Pollutants results in increased abundance of Particulate Matter analog] which results in decreased expression of OLFML2A mRNA (PMID 38156290)
- [Air Pollutants results in increased abundance of Particulate Matter] which results in decreased expression of OLFML2A mRNA (PMID 38156290)
- [Air Pollutants results in increased abundance of Ozone] which affects the expression of OLIG2 mRNA (PMID 35430440)
- [Air Pollutants results in increased abundance of Particulate Matter analog] which results in decreased expression of OLR1 mRNA (PMID 38156290)
- [Air Pollutants results in increased abundance of Particulate Matter] which results in decreased expression of OLR1 mRNA (PMID 38156290)
- [Air Pollutants results in increased abundance of Particulate Matter] which results in increased expression of ONECUT1 mRNA (PMID 37586242)
- [Air Pollutants results in increased abundance of Particulate Matter] which results in increased expression of ONECUT3 mRNA (PMID 37586242)
- [Air Pollutants results in increased abundance of [Acrolein co-treated with methacrylaldehyde co-treated with alpha-pinene co-treated with Ozone]] which results in decreased expression of and results in increased oxidation of OPA1 mRNA (PMID 32699268)
- [Air Pollutants results in increased abundance of Particulate Matter] which results in increased expression of OPHN1 mRNA (PMID 37586242)
- [Smoke results in increased abundance of Air Pollutants] which results in increased expression of OPLAH mRNA (PMID 38245732)
- [Air Pollutants results in increased abundance of Particulate Matter] which results in decreased expression of OPN3 mRNA (PMID 37586242)
- [Air Pollutants results in increased abundance of Particulate Matter] which results in decreased expression of OPTN mRNA (PMID 37586242)
- [Air Pollutants results in increased abundance of Particulate Matter] which results in increased expression of OPTN mRNA (PMID 38200189)
- [Air Pollutants results in increased abundance of Ozone] which affects the methylation of OR10C1 gene (PMID 35835166)
- [Air Pollutants results in increased abundance of Particulate Matter] which affects the methylation of OR10C1 gene (PMID 35835166)
- [Air Pollutants results in increased abundance of Particulate Matter] which results in decreased expression of OR13C8 mRNA (PMID 38200189)
- [[Vehicle Emissions results in increased abundance of Air Pollutants] which results in increased abundance of Nitrogen Dioxide] which affects the methylation of OR2L13 gene (PMID 38573328)
- [Air Pollutants results in increased abundance of Particulate Matter] which results in increased expression of OR2W3 mRNA (PMID 38200189)
- [Air Pollutants results in increased abundance of Particulate Matter] which results in decreased expression of OR3A1 mRNA (PMID 38200189)
- [Air Pollutants results in increased abundance of Particulate Matter] which results in decreased expression of OR4D11 mRNA (PMID 38200189)
- [Air Pollutants results in increased abundance of Particulate Matter] which results in decreased expression of OR4D5 mRNA (PMID 38200189)
- [Air Pollutants results in increased abundance of Particulate Matter] which results in decreased expression of OR4F29 mRNA (PMID 38200189)
- [Air Pollutants results in increased abundance of Ozone] which affects the expression of OR52K1 mRNA (PMID 35430440)
- [Air Pollutants results in increased abundance of Ozone] which affects the expression of OR52K2 mRNA (PMID 35430440)
- [Air Pollutants results in increased abundance of Particulate Matter] which results in decreased expression of OR5C1 mRNA (PMID 38200189)
- [Air Pollutants results in increased abundance of Particulate Matter] which results in increased expression of OR7E156P mRNA (PMID 37586242)
- [[Coal results in increased abundance of Smoke] which results in increased abundance of Air Pollutants] which results in increased expression of OR8J3 mRNA (PMID 26468118)
- [Air Pollutants results in increased abundance of Ozone] which affects the expression of ORAI2 mRNA (PMID 35430440)
- [Smoke results in increased abundance of Air Pollutants] which results in increased expression of ORAI2 mRNA (PMID 38245732)
- [Air Pollutants results in increased abundance of Particulate Matter] which results in decreased expression of ORC4 mRNA (PMID 37586242)
- [Air Pollutants results in increased abundance of Particulate Matter] which results in decreased expression of ORC6 mRNA (PMID 37586242)
- [Air Pollutants results in increased abundance of Particulate Matter] which results in increased expression of ORM1 mRNA (PMID 37586242)
- [[Coal results in increased abundance of Smoke] which results in increased abundance of Air Pollutants] which results in decreased expression of ORMDL1 mRNA (PMID 26468118)
- [Air Pollutants results in increased abundance of Ozone] which affects the expression of ORMDL2 mRNA (PMID 35430440)
- [Air Pollutants results in increased abundance of [Acrolein co-treated with methacrylaldehyde co-treated with alpha-pinene co-treated with Ozone]] which results in increased oxidation of OS9 mRNA (PMID 32699268)
- [Air Pollutants results in increased abundance of Particulate Matter] which results in decreased expression of OSBPL11 mRNA (PMID 37586242)
- [Air Pollutants results in increased abundance of [Acrolein co-treated with methacrylaldehyde co-treated with alpha-pinene co-treated with Ozone]] which results in decreased expression of OSBPL2 mRNA (PMID 32699268)
- [Air Pollutants results in increased abundance of [Acrolein co-treated with methacrylaldehyde co-treated with alpha-pinene co-treated with Ozone]] which results in increased expression of OSBPL3 mRNA (PMID 32699268)
- [Air Pollutants results in increased abundance of [Acrolein co-treated with methacrylaldehyde co-treated with alpha-pinene co-treated with Ozone]] which results in increased oxidation of OSBPL5 mRNA (PMID 32699268)
- [Air Pollutants results in increased abundance of Particulate Matter analog] which results in decreased expression of OSBPL5 mRNA (PMID 38156290)
- [Air Pollutants results in increased abundance of Particulate Matter] which results in decreased expression of OSBPL5 mRNA (PMID 38156290)
- [Air Pollutants results in increased abundance of Particulate Matter analog] which results in increased expression of OSBPL6 mRNA (PMID 38156290)
- [Air Pollutants results in increased abundance of Particulate Matter] which results in increased expression of OSBPL6 mRNA (PMID 38156290)
- [Air Pollutants results in increased abundance of [Acrolein co-treated with methacrylaldehyde co-treated with alpha-pinene co-treated with Ozone]] which results in increased oxidation of OSBPL8 mRNA (PMID 32699268)
- [Air Pollutants results in increased abundance of Particulate Matter] which results in decreased expression of OSBPL8 mRNA (PMID 37586242)
- [Air Pollutants results in increased abundance of [Acrolein co-treated with methacrylaldehyde co-treated with alpha-pinene co-treated with Ozone]] which results in increased expression of OSBPL9 mRNA (PMID 32699268)
- [Air Pollutants results in increased abundance of Ozone] which affects the expression of OSCAR mRNA (PMID 35430440)
- [Air Pollutants results in increased abundance of Particulate Matter] which results in increased expression of OSCAR mRNA (PMID 38156290)
- [Smoke results in increased abundance of Air Pollutants] which results in increased expression of OSCP1 mRNA (PMID 38245732)
- [Air Pollutants results in increased abundance of Ozone] which affects the expression of OSGEPL1 mRNA (PMID 35430440)
- [Air Pollutants results in increased abundance of Particulate Matter] which results in decreased expression of OSGEPL1 mRNA (PMID 37586242)
- [Smoke results in increased abundance of Air Pollutants] which results in decreased expression of OSGEPL1 mRNA (PMID 38245732)
- [Air Pollutants results in increased abundance of Particulate Matter analog] which results in increased expression of OSGIN1 mRNA (PMID 38156290)
- [Air Pollutants results in increased abundance of Particulate Matter] which results in increased expression of OSGIN1 mRNA (PMID 38156290)
- [Air Pollutants results in increased abundance of [Acrolein co-treated with methacrylaldehyde co-treated with alpha-pinene co-treated with Ozone]] which results in decreased expression of OSGIN2 mRNA (PMID 32699268)
- [Air Pollutants results in increased abundance of Particulate Matter] which results in increased expression of OSGIN2 mRNA (PMID 38156290)
- [Air Pollutants results in increased abundance of Particulate Matter analog] which results in decreased expression of OSR1 mRNA (PMID 38156290)
- [Air Pollutants results in increased abundance of Particulate Matter] which results in decreased expression of OSR1 mRNA (PMID 38156290)
- [Air Pollutants results in increased abundance of Particulate Matter analog] which results in decreased expression of OSR2 mRNA (PMID 38156290)
- [Air Pollutants results in increased abundance of Particulate Matter] which results in decreased expression of OSR2 mRNA (PMID 38156290)
- [Smoke results in increased abundance of Air Pollutants] which results in decreased expression of OST4 mRNA (PMID 38245732)
- [Air Pollutants results in increased abundance of Particulate Matter] which results in decreased expression of OSTC mRNA (PMID 37586242)
- [Air Pollutants results in increased abundance of Particulate Matter] which results in decreased expression of OSTF1 mRNA (PMID 37586242)
- [Air Pollutants results in increased abundance of Particulate Matter] which results in decreased expression of OSTM1 mRNA (PMID 37586242)
- [Air Pollutants results in increased abundance of Particulate Matter] which results in increased expression of OSTM1 mRNA (PMID 38156290)
- [Air Pollutants results in increased abundance of Particulate Matter] which results in decreased expression of OTOR mRNA (PMID 38200189)
- [Smoke results in increased abundance of Air Pollutants] which results in increased expression of OTUB1 mRNA (PMID 38245732)
- [Air Pollutants results in increased abundance of Particulate Matter] which results in decreased expression of OTUB2 mRNA (PMID 38156290)
- [Air Pollutants results in increased abundance of Ozone] which affects the expression of OTUD1 mRNA (PMID 35430440)
- [Air Pollutants results in increased abundance of [Acrolein co-treated with methacrylaldehyde co-treated with alpha-pinene co-treated with Ozone]] which results in decreased expression of OTUD3 mRNA (PMID 32699268)
- [[Coal results in increased abundance of Smoke] which results in increased abundance of Air Pollutants] which results in decreased expression of OTUD4 mRNA (PMID 26468118)
- [Air Pollutants results in increased abundance of Ozone] which affects the expression of OTUD5 mRNA (PMID 35430440)
- [Air Pollutants results in increased abundance of Particulate Matter] which results in increased expression of OTUD5 mRNA (PMID 37586242)
- [Air Pollutants results in increased abundance of Particulate Matter] which results in decreased expression of OTUD6A mRNA (PMID 38200189)
- [Air Pollutants results in increased abundance of Particulate Matter] which results in decreased expression of OTUD6B mRNA (PMID 37586242)
- [Air Pollutants results in increased abundance of Particulate Matter] which results in decreased expression of OTUD6B-AS1 mRNA (PMID 37586242)
- [Air Pollutants results in increased abundance of Nitrogen Dioxide] which affects the methylation of OTX1 gene (PMID 38723642)
- [Air Pollutants results in increased abundance of Particulate Matter] which affects the methylation of OTX1 gene (PMID 38723642)
- [Air Pollutants results in increased abundance of Particulate Matter analog] which results in increased expression of OVOL1 mRNA (PMID 38156290)
- [Air Pollutants results in increased abundance of Particulate Matter] which results in decreased expression of OVOL2 mRNA (PMID 38156290)
- [Smoke results in increased abundance of Air Pollutants] which results in increased expression of OVOL2 mRNA (PMID 38245732)
- [Air Pollutants results in increased abundance of [Acrolein co-treated with methacrylaldehyde co-treated with alpha-pinene co-treated with Ozone]] which results in increased oxidation of OXA1L mRNA (PMID 32699268)
- [Air Pollutants results in increased abundance of [Acrolein co-treated with methacrylaldehyde co-treated with alpha-pinene co-treated with Ozone]] which results in increased oxidation of OXCT1 mRNA (PMID 32699268)
- [Air Pollutants results in increased abundance of Particulate Matter] which results in decreased expression of OXCT1 mRNA (PMID 37586242)
- [Smoke results in increased abundance of Air Pollutants] which results in decreased expression of OXR1 mRNA (PMID 38245732)
- [Air Pollutants results in increased abundance of Particulate Matter] which results in decreased expression of OXSM mRNA (PMID 37586242)
- [Air Pollutants results in increased abundance of Ozone] which affects the expression of P2RX1 mRNA (PMID 35430440)
- [Air Pollutants results in increased abundance of Particulate Matter] which results in decreased expression of P2RX2 mRNA (PMID 38200189)
- [Air Pollutants results in increased abundance of Nitrogen Dioxide] which affects the methylation of P2RX4 gene (PMID 29935799)
- [Air Pollutants results in increased abundance of Ozone] which affects the expression of P2RX4 mRNA (PMID 35430440)
- [Air Pollutants results in increased abundance of Particulate Matter] which results in increased expression of P2RX4 mRNA (PMID 38156290)
- [Air Pollutants results in increased abundance of Ozone] which affects the expression of P2RY10 mRNA (PMID 35430440)
- [Air Pollutants results in increased abundance of Ozone] which affects the expression of P2RY13 mRNA (PMID 35430440)
- [Air Pollutants results in increased abundance of Particulate Matter] which results in decreased expression of P2RY13 mRNA (PMID 38200189)
- [Air Pollutants results in increased abundance of Ozone] which affects the expression of P2RY14 mRNA (PMID 35430440)
- [Air Pollutants results in increased abundance of Ozone] which affects the expression of P2RY2 mRNA (PMID 35430440)
- [Air Pollutants results in increased abundance of Particulate Matter] which results in decreased expression of P2RY2 mRNA (PMID 38156290)
- [Air Pollutants results in increased abundance of Particulate Matter] which results in increased expression of P2RY6 mRNA (PMID 38156290)
- [Air Pollutants results in increased abundance of Ozone] which affects the expression of P3H3 mRNA (PMID 35430440)
- [Air Pollutants results in increased abundance of Particulate Matter] which results in decreased expression of P3H4 mRNA (PMID 37586242)
- [Air Pollutants results in increased abundance of Particulate Matter] which results in decreased expression of P4HA1 mRNA (PMID 37586242)
- [Air Pollutants results in increased abundance of Particulate Matter] which results in decreased expression of P4HA2 mRNA (PMID 37586242)
- [Air Pollutants results in increased abundance of Ozone] which affects the expression of P4HTM mRNA (PMID 35430440)
- [Smoke results in increased abundance of Air Pollutants] which results in increased expression of P4HTM mRNA (PMID 38245732)
- [Air Pollutants results in increased abundance of Particulate Matter] which results in decreased expression of PABIR2 mRNA (PMID 37586242)
- [Air Pollutants results in increased abundance of [Acrolein co-treated with methacrylaldehyde co-treated with alpha-pinene co-treated with Ozone]] which results in increased oxidation of PABPC1 mRNA (PMID 32699268)
- [Air Pollutants results in increased abundance of Ozone] which affects the expression of PABPC1L mRNA (PMID 35430440)
- [Air Pollutants results in increased abundance of Particulate Matter analog] which results in increased expression of PABPC1L mRNA (PMID 38156290)
- [Air Pollutants results in increased abundance of Particulate Matter] which results in increased expression of PABPC1L mRNA (PMID 38156290)
- [Air Pollutants results in increased abundance of Particulate Matter] which results in decreased expression of PABPC4 mRNA (PMID 37586242)
- [Air Pollutants results in increased abundance of Ozone] which affects the expression of PABPN1 mRNA (PMID 35430440)
- [Air Pollutants results in increased abundance of Particulate Matter] which results in increased expression of PACC1 mRNA (PMID 38156290)
- [Smoke results in increased abundance of Air Pollutants] which results in increased expression of PACRG mRNA (PMID 38245732)
- [Air Pollutants results in increased abundance of Particulate Matter] which results in decreased expression of PACRG-AS1 mRNA (PMID 38200189)
- [Air Pollutants results in increased abundance of Ozone] which affects the expression of PACS1 mRNA (PMID 35430440)
- [Air Pollutants results in increased abundance of Particulate Matter] which results in increased expression of PACS1 mRNA (PMID 37586242)
- [Air Pollutants results in increased abundance of Particulate Matter] which results in increased expression of PACSIN1 mRNA (PMID 37586242)
- [Air Pollutants results in increased abundance of [Acrolein co-treated with methacrylaldehyde co-treated with alpha-pinene co-treated with Ozone]] which results in increased expression of and results in increased oxidation of PACSIN2 mRNA (PMID 32699268)
- [Air Pollutants results in increased abundance of Ozone] which affects the expression of PACSIN2 mRNA (PMID 35430440)
- [Air Pollutants results in increased abundance of Particulate Matter analog] which results in decreased expression of PADI2 mRNA (PMID 38156290)
